Reaction: S-adenosyl-L-homocysteine + Methyl gibberellin A4 + H(+) = S-adenosyl-L-methionine + Gibberellin A4
Mass and charge balanced.
Compounds:
- S-adenosyl-L-homocysteine (MNXM1102167; chebi:57856), C14H20N6O5S, charge 0, SMILES NC1=NC=NC2=C1N=CN2[C@@H]1O[C@H](CSCC[C@H]([NH3+])C(=O)[O-])[C@@H](O)[C@H]1O
- Methyl gibberellin A4 (MNXM1364435; keggC:C20633), C20H26O5, charge 0, SMILES C=C1C[C@]23C[C@H]1CC[C@H]2[C@@]12CC[C@H](O)[C@](C)(C(=O)O1)[C@H]2[C@@H]3C(=O)OC
- H(+) (MNXM1; mnx:PROTON), H, charge 1, SMILES [H+]
- S-adenosyl-L-methionine (MNXM1363767; chebi:59789), C15H23N6O5S, charge 1, SMILES C[S+](CC[C@H]([NH3+])C(=O)[O-])C[C@H]1O[C@@H](N2C=NC3=C2N=CN=C3N)[C@H](O)[C@@H]1O
- Gibberellin A4 (MNXM1364183; keggC:C11864), C19H24O5, charge 0, SMILES C=C1C[C@]23C[C@H]1CC[C@H]2[C@@]12CC[C@H](O)[C@](C)(C(=O)O1)[C@H]2[C@@H]3C(=O)O

The same reaction in each source database:
- KEGG: S-Adenosyl-L-methionine + Gibberellin A4 <=> S-Adenosyl-L-homocysteine + Methyl gibberellin A4
- ModelSEED: S-Adenosyl-L-methionine + Gibberellin A4 = S-Adenosyl-homocysteine + GA4
- ModelSEED: S-Adenosyl-L-methionine + Gibberellin A4 = S-Adenosyl-homocysteine + Methyl gibberellin A4

Names: S-adenosyl-L-methionine:gibberellin A4 O-methyltransferase; RXN-11359.c; gibberellin A4 carboxyl methyltransferase
EC numbers: 2.1.1.-; 2.1.1.276 (gibberellin A4 carboxyl methyltransferase)
Source identifiers: KEGG R10450, ModelSEED rxn21727, ModelSEED rxn40245
MetaNetX MNXR198074
